Organism: Bacillus subtilis 168
Source: SubtiWiki

Genes in order:
1. galM (BSU_18360): aldose-1-epimerase (mutarotase)
2. dacC (BSU_18350): penicillin-binding protein 4A, D-alanyl-D-alanine carboxypeptidase

Sigma factor: sigB, sigH

Operon: galM to dacC operon
